Organism: Arabidopsis thaliana
Source: PlantGSEA

Genes (39):
- ALB1 (ALBINA 1)
- AT4G18490 (uncharacterized protein)
- AT5G63290 (Radical SAM superfamily protein)
- CH1 (Pheophorbide a oxygenase family protein with Rieske 2Fe-2S domain-containing protein)
- CHLI2 (magnesium chelatase i2)
- CHLM (magnesium-protoporphyrin IX methyltransferase)
- CRD1 (dicarboxylate diiron protein, putative (Crd1))
- FC1 (ferrochelatase 1)
- FC2 (LAMMER-type protein kinase AFC2)
- FLU (Tetratricopeptide repeat (TPR)-like superfamily protein)
- G4 (UbiA prenyltransferase family protein)
- GSA1 (glutamate-1-semialdehyde-2,1-aminomutase)
- GSA2 (glutamate-1-semialdehyde 2,1-aminomutase 2)
- GUN4 (protein GENOMES UNCOUPLED 4)
- GUN5 (magnesium-chelatase subunit chlH, chloroplast, putative / Mg-protoporphyrin IX chelatase, putative (CHLH))
- HEMA1 (Glutamyl-tRNA reductase family protein)
- HEMA2 (Glutamyl-tRNA reductase family protein)
- HEMA3 (Glutamyl-tRNA reductase family protein)
- HEMB1 (Aldolase superfamily protein)
- hemb2 (Aldolase superfamily protein)
- HEMC (hydroxymethylbilane synthase)
- HEMD (uroporphyrinogen-III synthase family protein)
- HEME1 (Uroporphyrinogen decarboxylase)
- HEME2 (Uroporphyrinogen decarboxylase)
- hemf2 (Coproporphyrinogen III oxidase)
- HEMG2 (Flavin containing amine oxidoreductase family)
- HO2 (heme oxygenase 2)
- HO3 (heme oxygenase 3)
- HO4 (heme oxygenase 4)
- HY2 (phytochromobilin:ferredoxin oxidoreductase, chloroplast / phytochromobilin synthase (HY2))
- LIN2 (Coproporphyrinogen III oxidase)
- PCB2 (NAD(P)-binding Rossmann-fold superfamily protein)
- POR C (protochlorophyllide oxidoreductase C)
- PORA (protochlorophyllide oxidoreductase A)
- PORB (protochlorophyllide oxidoreductase B)
- PPOX
- TED4 (Plant heme oxygenase (decyclizing) family protein)
- UBQ10 (polyubiquitin 10)
- UPM1 (urophorphyrin methylase 1)

Gene set: MOON_WT/PIF1-MUTANT-SEEDLINGS_DIFF
Regulatory genes in WT vs. pif1 mutant seedlings (Table S1 PubmedID:18591656)
Collection: Literature
